stipitalide (cpd35915) in ModelSEED biochemistry

formula C9H5O5, charge -1, mass 193.135; SMILES O=C1OCc2cc(=O)c([O-])cc(O)c21; InChIKey FZWZZYUAWYMFBS-UHFFFAOYSA-M

MetaCyc CPD-18151

Formed in:
- NADPH + O2 + 1,6,8-trihydroxy-1H,3H-cyclohepta[c]furan-5-one => 2 H2O + NADP + stipitalide (rxn48313)
Consumed in:
- NADPH + O2 + H+ + stipitalide => H2O + NADP + stipitaldehydate (rxn45421)